Relations of Homo sapiens APBB1 in Comparative Toxicogenomics Database, through Pathway Commons

APBB1 is affected by Aflatoxin B2 alpha [PMID 30157460]; Arsenic [PMID 18414638]; Arsenic Trioxide [PMID 19128835, 22521957]; FR900359 [PMID 37730182]; Licochalcone B [PMID 33647349]; N(alpha)-methyl-L-tryptophan [PMID 31054353]; S-(1,2-dichlorovinyl)-L-cysteine [PMID 35811015]; aristolochic acid A [PMID 33212167]; benzo[a]pyrene [PMID 27901495, 30157460]; bisphenol A [PMID 31601247]; doxorubicin [PMID 29803840]; fulvestrant [PMID 31601247]; leflunomide [PMID 28988120]; lipopolysaccharide [PMID 35811015]; sunitinib [PMID 31533062]; uranium atom [PMID 15672453]; urethane [PMID 28818685]; zinc sulfate [PMID 12756304].